Target: VIP
Organism: Homo sapiens
Identifier: P01282
Protein name: VIP peptides

Regulation collected from pathway and interaction resources:
SPI1 (Transcription factor PU.1) acts on VIP [SPIKE; PMID 16973891]
Signalling regulators without a cited paper, each activates VIP: ADCYAP1, CNTF, GAL, GHRH, LIF, PRL [Wang]
Signalling regulators without a cited paper, each inhibits VIP: NPY, PYY [Wang]
STAT1 (Signal transducer and activator of transcription 1-alpha/beta) induces transcription of VIP [DoRothEA-A, PAZAR, RegNetwork, TFactS, TRED, TRRUST, DoRothEA confidence A; PMID 11259431, 12425940, 17558387, 7595475, 7708062, 7713908, 9642274]
STAT3 (Signal transducer and activator of transcription 3) induces transcription of VIP [DoRothEA-A, PAZAR, RegNetwork, TFactS, TRED, DoRothEA confidence A; PMID 11259431, 7595475, 7713908, 9642274]
CREB1 (Cyclic AMP-responsive element-binding protein 1) induces transcription of VIP [DoRothEA-A, ExTRI, NTNU.Curated, PAZAR, RegNetwork, TRED, TRRUST, DoRothEA confidence A; PMID 1347642, 1847391]
CEBPB (CCAAT/enhancer-binding protein beta) regulates transcription of VIP [PAZAR; PMID 7713908]
CEBPD (CCAAT/enhancer-binding protein delta) regulates transcription of VIP [PAZAR; PMID 7713908]
FOSB (Protein FosB) regulates transcription of VIP [PAZAR; PMID 10464293]
FOSL1 (Fos-related antigen 1) regulates transcription of VIP [PAZAR; PMID 10464293]
FOSL2 (Fos-related antigen 2) regulates transcription of VIP [PAZAR; PMID 10464293]
JUNB (Transcription factor JunB) regulates transcription of VIP [PAZAR; PMID 10464293]
JUND (Transcription factor JunD) regulates transcription of VIP [PAZAR; PMID 10464293]
REST (RE1-silencing transcription factor) represses transcription of VIP [ENCODE-proximal, ExTRI, GEREDB, HOCOMOCO, JASPAR, NTNU.Curated, PAZAR, TRRUST, DoRothEA confidence C; PMID 15009665]
SMAD3 (SMAD family member 3) induces transcription of VIP [PAZAR, RegNetwork, TFactS, TRED, DoRothEA confidence D; PMID 11259431]
SMAD4 (SMAD family member 4) induces transcription of VIP [RegNetwork, TFactS, TRED, DoRothEA confidence D; PMID 11259431]
Transcription factors without a cited paper, each regulates transcription of VIP: SPI1 [TFe, DoRothEA confidence A]
Small molecules without a cited paper, each acts on VIP: 3397 [CancerDrugsDB]
Binding partners, no direction known: MEOX2 [HPRD, SPIKE; PMID 16189514, 16713569]; UBQLN4 [HPRD, SPIKE; PMID 16713569]

Intercellular roles and location: extracellular, intracellular, ligand, secreted
NetPath pathways: Androgen receptor (AR)